RNASEH1: pathway-derived functional interactions
Reactome functional interaction network. Organism: Homo sapiens.

RNASEH1 acts on [catalysis] POLG, POLG2, SSBP1, TWNK.